Protein ubiquitination in Drosophila sechellia (Fruit fly)

Class: Protein modification

Member: F-box/SPRY domain-containing protein 1, gene Fsn, UniProt B4HQ29
  Location: Synapse
  Function: Required in the presynaptic motoneuron to down-regulate the levels of wnd and restrain synaptic terminal growth at the neuromuscular junction (NMJ).
  Evidence for the pathway: by similarity
Member: Ubiquitin-conjugating enzyme E2 S, gene GM13299, UniProt B4IF39, EC 2.3.2.23
  S-ubiquitinyl-[E1 ubiquitin-activating enzyme]-L-cysteine + [E2 ubiquitin-conjugating enzyme]-L-cysteine = [E1 ubiquitin-activating enzyme]-L-cysteine + S-ubiquitinyl-[E2 ubiquitin-conjugating enzyme]-L-cysteine.
  Function: Catalyzes the covalent attachment of ubiquitin to other proteins. Acts as an essential factor of the anaphase promoting complex/cyclosome (APC/C), a cell cycle-regulated ubiquitin ligase that controls progression through mitosis. Acts by specifically elongating polyubiquitin chains initiated by the E2 enzyme vih/UbcH10 on APC/C substrates, enhancing the degradation of APC/C substrates by the proteasome and promoting mitotic exit.
  Evidence for the pathway: by sequence model
Member: Kelch-like protein diablo, gene dbo, UniProt B4HIK1
  Function: Probable substrate-specific adapter of an E3 ubiquitin-protein ligase complex which mediates the ubiquitination and subsequent proteasomal degradation of target proteins. May have a role in synapse differentiation and growth (By similarity).
  Evidence for the pathway: by similarity
Member: Protein cereblon, gene ohgt, UniProt B4HJA7
  Location: Nucleus
  Function: Substrate recognition component of a DCX (DDB1-CUL4-X-box) E3 protein ligase complex that mediates the ubiquitination and subsequent proteasomal degradation of target proteins. Has an essential role in mediating growth by negatively regulating insulin signaling. It also has a role in maintaining presynaptic function in the neuromuscular junction synapses of third-instar larvae.
  Evidence for the pathway: by similarity
